SGIP1: pathway-derived functional interactions
Reactome functional interaction network. Organism: Homo sapiens.

- SGIP1 is acted on by [activation] ARF6, ARFGAP1.
- SGIP1 is functionally linked, without direction, to [same complex, shared input] AAK1, ACTR2, ACTR3, ADRB2, AGFG1, AMPH, AP2A1, AP2A2, AP2B1, AP2M1, AP2S1, APOB, AREG, ARPC1A, ARPC2, ARPC3, ARPC4, ARPC5, ARRB1, ARRB2, AVP, AVPR2, BIN1, BTC, CBL, CD3D, CD3G, CD4, CFTR, CHRM2, CLTA, CLTB, CLTC, CLTCL1, CTTN, DAB2, DNAJC6, DNM2, DVL2, EGF, EGFR, EPGN, EPS15L1, EREG, FCHO1, FCHO2, FNBP1, FNBP1L, FZD4, GAK, GAPVD1, GRB2, HBEGF, HGS, HIP1, HIP1R, HSPA8, IGF2R, IL7R, ITSN1, KIAA0319, LDLR, LDLRAP1, LRP2, M6PR, NECAP1, OCRL, PACSIN2, PICALM, PIK3C2A, RAB5A, REPS1, REPS2, RPS27A, SCARB2, SH3GL2, SH3KBP1, SLC18A3, SLC2A8, SNX9, STAM, STAM2, STON2, SYNJ1, SYNJ2, SYT1, SYT2, SYT9, TF, TFRC, TGFA, TGOLN2, TRIP10, UBA52, UBB, UBC, VAMP2, VAMP3, VAMP4, VAMP7, VAMP8, WASL, WNT5A.
- SGIP1 is inhibited by (-) [inhibition, same complex, shared input] EPN1, EPN2, EPS15.
- SGIP1 is inhibited by (-) [inhibition] UBQLN2.